Candidate Homo sapiens genes, from OCR of the figure and alias matching: AR, PTEN, FKBP5, MTOR

Caption: Cotargeting the PI3K/AKT and AR pathways in CRPC. The administration of AR-targeted agents such as abiraterone acetate and enzalutamide is thought to promote the development of castration resistance due to the loss of negative feedback regulation of the PI3K/AKT pathway. The development of the PIP5K1α inhibitor, ISA-2011B, adds another tool for targeting the PI3K pathway, as well as provide the impetus to cotarget with inhibitors of RTK and AR signaling pathways in CRPC. TKI, tyrosine kinase inhibitor.
Paper: PIP5K1α inhibition as a therapeutic strategy for prostate cancer. Justin M. Drake, et al. Proc Natl Acad Sci U S A. 2014 Sep 2;111(35):12578-12579. PMC4156720, Fig. 1
Pathway figure: Cotargeting the PI3K/AKT and AR pathways in CRPC
